Pathway figure: Simplified Scheme of Galactolipid Synthesis in Chloroplast Envelopes.The different molecular species of galactolipids are derived from the prokaryotic pathway (sn1/sn2, 18/16) or the eukaryotic pathway (18/18 or 16/18) of lipid biosynthesis ()
Paper: Disruption of the Two Digalactosyldiacylglycerol Synthase Genes DGD1 and DGD2 in Arabidopsis Reveals the Existence of an Additional Enzyme of Galactolipid Synthesis. Amélie A. Kelly, et al. Plant Cell. 2003 Nov;15(11):2694-2706. PMC280572, F9

Caption: Simplified Scheme of Galactolipid Synthesis in Chloroplast Envelopes.The different molecular species of galactolipids are derived from the prokaryotic pathway (sn1/sn2, 18/16) or the eukaryotic pathway (18/18 or 16/18) of lipid biosynthesis (). Genes that are induced (MGD2 and MGD3 [], DGD2 [Kelly and Dörmann, 2002], and DGD1 [this study]) and molecular species that increase during phosphate deprivation are shaded in gray. Enzymes in parentheses indicate minor pathways. ER, endoplasmic reticulum.
